Pathway figure: STC1 expression and cell invasion
Paper: Role of stanniocalcin-1 in breast cancer. Fengxia Chen, et al. Oncol Lett. 2019 Oct;18(4):3946-3953. PMC6757304, Figure 1
Candidate Homo sapiens genes, from OCR of the figure and alias matching: FOSB, FOSL2, AKT3, AKT1, FOS, PIK3R6, PIK3R5, PIK3R4, PIK3CA, JUN, JUND, FOSL1, MAPK8, MAPK9, AKT2, JUNB, NFKB1, PIK3CB, PIK3CD, PIK3CG, PIK3R3, MMP9

Caption: STC1 expression and cell invasion. STC1 expression is increased via a PI-3K/Akt/NF-κB-dependent signaling pathway. STC-1 protein is subsequently secreted into the extracellular matrix in an autocrine/paracrine manner. Secreted STC1 binds to its receptors on the surface of the cell membrane to form a complex which initiates the JNK/c-Jun signaling pathway. Activated c-Jun dimerizes with the Fos family of proteins to form AP-1, which activates MMP-9 transcriptional activity. Finally, increased MMP-9 expression results in increased cell invasion of triple-negative breast cancer cells as a result of extracellular matrix degradation. STC1, stanniocalcin-1; PI-3K, phosphoinositide 3-kinase; Akt, protein kinase B; NF-κB, nuclear factor-κB.
